C1 metabolism in SYK-6
Decoding how a soil bacterium extracts building blocks and metabolic energy from ligninolysis provides road map for lignin valorization. Arul M. Varman, et al. Proc Natl Acad Sci U S A. 2016 Oct 4;113(40):E5802-E5811. PMC5056086, F4

C1 metabolism in SYK-6. (A) The THF-dependent one-carbon metabolic pathway in SYK-6 for the synthesis of methionine, serine, and AMP. The demethylation step is shown for vanillic acid as an example. The carbon derived from the methyl group is shown in blue in each molecule to allow the tracking of this carbon in the formation of amino acids. The gene symbols in the figure are based on KEGG annotations. A detailed pathway for the synthesis of AMP is presented in . (B) Pathway for the biosynthesis of histidine in SYK-6. Carbon from the C1-THF pathway enters into the histidine backbone through adenosine triphosphate that was synthesized from N10-formyl THF. The remaining five carbons for histidine synthesis come from R5P, an intermediate of the PPP. ATP is shown in blue to track the carbons that take part in histidine synthesis. The gene symbols in the figure are based on KEGG annotations. F6P, fructose-6-phosphate; GAP, glyceraldehyde-3-phosphate; P, phosphite (PO3) ion; R5P, ribose-5-phosphate.
